One subsystem of OptFlux repository model iAC560, a genome-scale metabolic model of Leishmania major strain Friedlin: 41 reactions and 19 genes.

reaction | equation | compartment | EC | gene rule | PMID
Hydroxymethylglutaryl CoA reductase | 2 H + Hydroxymethylglutaryl CoA + 2 Nicotinamide adenine dinucleotide phosphate reduced => CoA + R Mevalonate + 2 NADP+ | mitochondria | 1.1.1.34 | LmjF30.3190 | -
Hydroxymethylglutaryl CoA reductase | 2 H + Hydroxymethylglutaryl CoA + 2 Nicotinamide adenine dinucleotide phosphate reduced => CoA + R Mevalonate + 2 NADP+ | glycosome | 1.1.1.34 | LmjF30.3190 | -
mevalonate kinase | ATP + R Mevalonate => R 5 Phosphomevalonate + ADP + H | glycosome | 2.7.1.36 | LmjF31.0560 | -
phosphomevalonate kinase | R 5 Phosphomevalonate + ATP => R 5 Diphosphomevalonate + ADP | glycosome | 2.7.4.2 | LmjF15.1460 | -
diphosphomevalonate decarboxylase | R 5 Diphosphomevalonate + ATP => ADP + CO2 + Isopentenyl diphosphate + Phosphate | glycosome | 4.1.1.33 | LmjF18.0020 | -
dimethylallyltranstransferase | Dimethylallyl diphosphate + Isopentenyl diphosphate => Geranyl diphosphate + Diphosphate | glycosome | 2.5.1.1 | LmjF22.1360 | -
geranyltranstransferase | Geranyl diphosphate + Isopentenyl diphosphate => Farnesyl diphosphate + Diphosphate | glycosome | 2.5.1.10 | LmjF22.1360 | -
Squalene synthase | 2 Farnesyl diphosphate + H + Nicotinamide adenine dinucleotide phosphate reduced => NADP+ + 2 Diphosphate + Squalene | glycosome | 2.5.1.21 | LmjF31.2940 | -
isopentenyl-diphosphate D-isomerase | Isopentenyl diphosphate <=> Dimethylallyl diphosphate | glycosome | 5.3.3.2 | LmjF35.5330 | -
mevalonate kinase | ATP + R Mevalonate => R 5 Phosphomevalonate + ADP + H | cytosol | 2.7.1.36 | LmjF31.0560 | -
phosphomevalonate kinase | R 5 Phosphomevalonate + ATP => R 5 Diphosphomevalonate + ADP | cytosol | 2.7.4.2 | LmjF15.1460 | -
diphosphomevalonate decarboxylase | R 5 Diphosphomevalonate + ATP => ADP + CO2 + Isopentenyl diphosphate + Phosphate | cytosol | 4.1.1.33 | LmjF18.0020 | -
dimethylallyltranstransferase | Dimethylallyl diphosphate + Isopentenyl diphosphate => Geranyl diphosphate + Diphosphate | cytosol | 2.5.1.1 | LmjF22.1360 | -
geranyltranstransferase | Geranyl diphosphate + Isopentenyl diphosphate => Farnesyl diphosphate + Diphosphate | cytosol | 2.5.1.10 | LmjF22.1360 | -
Squalene synthase | 2 Farnesyl diphosphate + H + Nicotinamide adenine dinucleotide phosphate reduced => NADP+ + 2 Diphosphate + Squalene | cytosol | 2.5.1.21 | LmjF31.2940 | -
isopentenyl-diphosphate D-isomerase | Isopentenyl diphosphate <=> Dimethylallyl diphosphate | cytosol | 5.3.3.2 | LmjF35.5330 | -
Squalene epoxidase, endoplasmic reticular | H + Nicotinamide adenine dinucleotide phosphate reduced + O2 + Squalene => S Squalene 2 3 epoxide + H2O + NADP+ | endoplasmic_Reticulum | 1.14.99.7 | LmjF13.1620 | -
lanosterol synthase | S Squalene 2 3 epoxide => Lanosterol | endoplasmic_Reticulum | 5.4.99.7 | LmjF06.0650 | -
Sterol 14-demethylase | 2 H + Lanosterol + 3 Nicotinamide adenine dinucleotide phosphate reduced + 3 O2 => 4 4 dimethylcholesta 8 14 24 trienol + Formate + 4 H2O + 3 NADP+ | endoplasmic_Reticulum | 1.14.13.70 | LmjF11.1100 | -
C-14 sterol reductase | 4 4 dimethylcholesta 8 14 24 trienol + H + Nicotinamide adenine dinucleotide phosphate reduced => 4 4 dimethylzymosterol + NADP+ | endoplasmic_Reticulum | 1.3.1.70 | LmjF32.2320 | -
C-4 sterol methyl oxidase (4,4-dimethylzymosterol) | 4 4 dimethylzymosterol + 2 H + 3 Nicotinamide adenine dinucleotide phosphate reduced + 3 O2 => 4 Methylzymosterol intermediate 1 + 4 H2O + 3 NADP+ | endoplasmic_Reticulum | 1.1.1.170 | LmjF36.2540 | -
C-3 sterol dehydrogenase (4-methylzymosterol) | 4 Methylzymosterol intermediate 1 + NAD+ => 4 Methylzymosterol intermediate 2 + CO2 + Nicotinamide adenine dinucleotide reduced | endoplasmic_Reticulum | 5.3.3.1 | LmjF06.0350 | -
C-3 sterol keto reductase (4-methylzymosterol) | 4 Methylzymosterol intermediate 2 + H + Nicotinamide adenine dinucleotide phosphate reduced => 4alpha Methylzymosterol + NADP+ | endoplasmic_Reticulum | - | - | -
C-4 sterol methyl oxidase (4-methylzymosterol) | 4alpha Methylzymosterol + 2 H + 3 Nicotinamide adenine dinucleotide phosphate reduced + 3 O2 => 4 H2O + 3 NADP+ + zymosterol intermediate 1 | endoplasmic_Reticulum | 1.1.1.170 | LmjF36.2540 | -
C-3 sterol dehydrogenase (zymosterol) | NAD+ + zymosterol intermediate 1 => CO2 + Nicotinamide adenine dinucleotide reduced + zymosterol intermediate 2 | endoplasmic_Reticulum | 5.3.3.1 | LmjF06.0350 | -
C-3 sterol keto reductase (zymosterol) | H + Nicotinamide adenine dinucleotide phosphate reduced + zymosterol intermediate 2 => NADP+ + Zymosterol | endoplasmic_Reticulum | - | - | -
cholestenol delta-isomerase, lumped reaction | S Adenosyl L methionine + O2 + Zymosterol => S Adenosyl L homocysteine + Ergosta 5 7 22 24 28 tetraen 3beta ol + H + 2 H2O | endoplasmic_Reticulum | 5.3.3.5 | LmjF16.1340 | -
C-s24 sterol reductase, endoplamic reticular | Ergosta 5 7 22 24 28 tetraen 3beta ol + H + Nicotinamide adenine dinucleotide phosphate reduced => Ergosterol + NADP+ | endoplasmic_Reticulum | 1.3.1.71 | LmjF33.0680 | -
7-dehydrocholesterol reductase | FADH2 + Zymosterol => FAD + Zymostenol | endoplasmic_Reticulum | 1.3.1.72 | - | -
3-beta-hydroxysteroid-delta(8),delta(7)-isomerase | Zymostenol => Lathosterol | endoplasmic_Reticulum | 5.3.3.5 | LmjF16.1340 | -
Lathosterol oxidase | H + Lathosterol + Nicotinamide adenine dinucleotide phosphate reduced + O2 => 7 Dehydrocholesterol + 2 H2O + NADP+ | endoplasmic_Reticulum | 1.3.3.2 | LmjF23.1300 | -
7-dehydrocholesterol reductase | 7 Dehydrocholesterol + H + Nicotinamide adenine dinucleotide phosphate reduced => Cholesterol + NADP+ | endoplasmic_Reticulum | 1.3.1.21 | - | -
3-beta-hydroxysteroid-delta(8),delta(7)-isomerase | Zymosterol => Cholesta 7 24 dien 3beta ol | endoplasmic_Reticulum | 5.3.3.5 | LmjF16.1340 | -
7-dehydrocholesterol reductase | Cholesta 7 24 dien 3beta ol + FADH2 => FAD + Lathosterol | endoplasmic_Reticulum | 1.3.1.72 | - | -
Lathosterol oxidase | Cholesta 7 24 dien 3beta ol + H + Nicotinamide adenine dinucleotide phosphate reduced + O2 => 7 Dehydrodesmosterol + 2 H2O + NADP+ | endoplasmic_Reticulum | 1.3.3.2 | LmjF23.1300 | -
7-dehydrocholesterol reductase | 7 Dehydrodesmosterol + FADH2 => desmosterol + FAD | endoplasmic_Reticulum | 1.3.1.72 | - | -
7-dehydrocholesterol reductase | 7 Dehydrodesmosterol + H + Nicotinamide adenine dinucleotide phosphate reduced => desmosterol + NADP+ | endoplasmic_Reticulum | 1.3.1.21 | - | -
S-adenosyl-methionine delta-24-sterol-c-methyltransferase | S Adenosyl L methionine + Zymosterol => S Adenosyl L homocysteine + 24 Methylene 5alpha cholest 8 en 3beta ol + H | endoplasmic_Reticulum | 2.1.1.41 | LmjF36.2380 | -
C-8 sterol isomerase | 24 Methylene 5alpha cholest 8 en 3beta ol => episterol | endoplasmic_Reticulum | - | LmjF29.2140 | -
C-5 sterol desaturase | episterol + H + Nicotinamide adenine dinucleotide phosphate reduced + O2 => ergosta 5 7 24 28 trienol + 2 H2O + NADP+ | endoplasmic_Reticulum | - | LmjF31.0590 | -
C-22 sterol desaturase | ergosta 5 7 24 28 trienol + H + Nicotinamide adenine dinucleotide phosphate reduced + O2 => Ergosta 5 7 22 24 28 tetraen 3beta ol + 2 H2O + NADP+ | endoplasmic_Reticulum | - | - | -

Subsystem: *Steroid Biosynthesis